A KEGG ortholog group

Functional classification
KEGG Orthology (KO) > Brite Hierarchies > Protein families: genetic information processing > Ubiquitin system
Enzymes > 2. Transferases > 2.3  Acyltransferases > 2.3.2  Aminoacyltransferases > 2.3.2.27  RING-type E3 ubiquitin transferase
Ubiquitin system > Ubiquitin ligases (E3) > Single Ring-finger type E3 > ATL proteins

The ortholog described above: E3 ubiquitin-protein ligase ATL4
KEGG ortholog K10663
Symbol: ATL4
EC: 2.3.2.27

Genes in model organisms
Arabidopsis thaliana (thale cress): ATL4
Oryza sativa japonica (Japanese rice): 4330365, 4336800

References
Stone SL et al. Functional analysis of the RING-type ubiquitin ligase family of Arabidopsis. Plant Physiol 137:13-30 (2005) PMID:15644464
